Candidate Homo sapiens genes, from OCR of the figure and alias matching: IL6, SOD3, SOD1, TNF, SOD2

Caption: Etiology of mechanisms involved in coronary vascular dysfunction in diabetes. Increased oxidative stress is the unifying element common to all pathways through which the various mechanisms described interact to cause endothelial dysfunction and cardiomyopathy in diabetes. Hyperglycemia acts directly through the glycation of the scavenger enzyme superoxide dismutase (SOD) and other antioxidant enzymes, and indirectly through the cross activation of advanced glycation end product (AGE)/advanced glycation end product receptor (RAGE) interaction and of the polyol pathway. The latter raises the NADH/NAD+ ratio, modifying the redox state of the cells and leading to the production of superoxide anions. Tumor necrosis factor-α (TNF-α) has been shown to affect intracellular insulin signaling, promoting insulin resistance and consequently impairing the insulin-mediated endothelial function in coronary arterioles. The insulin-resistance mediated endothelial dysfunction can be restored by the activation of peroxisome proliferator-activated receptor-γ by thiazolidinediones and rosiglitazone. Then, if we consider diabetes as a chronic, subclinical inflammatory disease, it acts through TNF-α and Interleukin (IL)-6, increasing the cellular oxidative stress. AGE/RAGE interaction and hyperglycemia can in turn activate the diacylglycerol (DAG)-protein kinase C (PKC) pathway, thus promoting fibrosis, myofilament desensitization, and apoptosis, and finally leads to diabetic cardiomyopathy. TnI: Troponin I; TnT: Troponin T.
Paper: Coronary microvascular dysfunction in diabetes mellitus: A review. Andrea Picchi, et al. World J Cardiol. 2010 Nov 26;2(11):377-390. PMC3006474, Figure 1
Pathway figure: Etiology of mechanisms involved in coronary vascular dysfunction in diabetes
